Subunit: CHRNA9
Organism: Homo sapiens

Complexes listed under this subunit:
CHRNA9-CHRNA10 complex: CHRNA10, CHRNA9 [CORUM, ComplexPortal; PMID 25460185, 10353988, 19481063, 14755292, 11752216, 19126755]
Neuronal nicotinic acetylcholine receptor complex, alpha9: CHRNA9 x2 [ComplexPortal, PDB; PMID 25460185, 10353988, 19481063, 14755292, 25282151, 11752216, 19126755; PDB:4uxu, PDB:4uy2, PDB:4d01]